Left side:
- D-alanine [D-alanine zwitterion] (inside): CHEBI:57416; formula C3H7NO2, charge 0; SMILES C[C@@H]([NH3+])C(=O)[O-]
- H(+) [hydron] (inside): CHEBI:15378; formula H, charge 1; SMILES [H+]
Right side:
- D-alanine [D-alanine zwitterion] (outside): CHEBI:57416; formula C3H7NO2, charge 0; SMILES C[C@@H]([NH3+])C(=O)[O-]
- H(+) [hydron] (outside): CHEBI:15378; formula H, charge 1; SMILES [H+]
Reaction SMILES (left to right): C[C@@H]([NH3+])C(=O)[O-].[H+]>>C[C@@H]([NH3+])C(=O)[O-].[H+]
Status: approved, transport across a membrane, chemically balanced.

Enzymes curated in Swiss-Prot (9 proteins, 6 organisms):
- Mus musculus (Mouse): Slc36a2, Proton-coupled amino acid transporter 2 (Q8BHK3; experimental; PMID:11959859, PMID:15291811); Slc36a1, Proton-coupled amino acid transporter 1 (Q8K4D3; experimental; PMID:11959859)
- Rattus norvegicus (Rat): Slc36a2, Proton-coupled amino acid transporter 2 (Q8K415; experimental; PMID:15644866); Slc36a1, Proton-coupled amino acid transporter 1 (Q924A5; by similarity)
- Escherichia coli (strain K12): cycA, D-serine/D-alanine/glycine transporter (P0AAE0; physiological direction right-to-left; curator inference; PMID:23316042, PMID:4574696)
- Escherichia coli O157:H7: cycA, D-serine/D-alanine/glycine transporter (P0AAE1; physiological direction right-to-left; by similarity)
- Escherichia coli O6:H1 (strain CFT073 / ATCC 700928 / UPEC): cycA, D-serine/D-alanine/glycine transporter (A0A0H2VDI7; physiological direction right-to-left; curator inference; PMID:16952954, PMID:23316042)
- Homo sapiens (Human): SLC36A2, Proton-coupled amino acid transporter 2 (Q495M3; by similarity); SLC36A1, Proton-coupled amino acid transporter 1 (Q7Z2H8; by similarity)

Literature: PMID:12893527, PMID:11959859

These participants make up RHEA:28903: D-alanine(in) + H(+)(in) = D-alanine(out) + H(+)(out)
Cross-references: EcoCyc TRANS-RXN-62A; MetaCyc TRANS-RXN-62A
